1-3-methylbutyryl-N4-6-aminohexanoyl-piperazine
Mus musculus, Comparative Toxicogenomics Database, MeSH C518710

Interactions in context:
- 1-3-methylbutyryl-N4-6-aminohexanoyl-piperazine inhibits the reaction [Antigens, Dermatophagoides results in increased expression of CCL2 mRNA] (PMID 30853428)
- 1-3-methylbutyryl-N4-6-aminohexanoyl-piperazine inhibits the reaction [Antigens, Dermatophagoides results in increased expression of CCL2 protein] (PMID 30853428)
- 1-3-methylbutyryl-N4-6-aminohexanoyl-piperazine inhibits the reaction [Antigens, Dermatophagoides results in increased expression of IL17A mRNA] (PMID 30853428)
- 1-3-methylbutyryl-N4-6-aminohexanoyl-piperazine inhibits the reaction [Antigens, Dermatophagoides results in increased expression of IL17A protein] (PMID 30853428)
- 1-3-methylbutyryl-N4-6-aminohexanoyl-piperazine inhibits the reaction [[IL17A protein results in increased susceptibility to Antigens, Dermatophagoides] which results in increased activity of MPO protein] (PMID 30853428)
- 1-3-methylbutyryl-N4-6-aminohexanoyl-piperazine inhibits the reaction [PRSS1 protein results in increased expression of IL17A protein] (PMID 30853428)
- 1-3-methylbutyryl-N4-6-aminohexanoyl-piperazine inhibits the reaction [Antigens, Dermatophagoides results in increased expression of IL17RA mRNA] (PMID 30853428)
- 1-3-methylbutyryl-N4-6-aminohexanoyl-piperazine inhibits the reaction [Antigens, Dermatophagoides results in increased expression of IL17RA protein] (PMID 30853428)
- 1-3-methylbutyryl-N4-6-aminohexanoyl-piperazine inhibits the reaction [PRSS1 protein results in increased expression of IL17RA protein] (PMID 30853428)
- 1-3-methylbutyryl-N4-6-aminohexanoyl-piperazine inhibits the reaction [Antigens, Dermatophagoides results in increased expression of IL17RC mRNA] (PMID 30853428)
- 1-3-methylbutyryl-N4-6-aminohexanoyl-piperazine inhibits the reaction [Antigens, Dermatophagoides results in increased expression of IL23A mRNA] (PMID 30853428)
- 1-3-methylbutyryl-N4-6-aminohexanoyl-piperazine inhibits the reaction [Antigens, Dermatophagoides results in increased expression of IL23A protein] (PMID 30853428)
- 1-3-methylbutyryl-N4-6-aminohexanoyl-piperazine inhibits the reaction [Antigens, Dermatophagoides results in increased expression of IL6 mRNA] (PMID 30853428)
- 1-3-methylbutyryl-N4-6-aminohexanoyl-piperazine inhibits the reaction [Antigens, Dermatophagoides results in increased expression of IL6 protein] (PMID 30853428)
- 1-3-methylbutyryl-N4-6-aminohexanoyl-piperazine inhibits the reaction [Antigens, Dermatophagoides results in increased activity of MPO protein] (PMID 30853428)
- 1-3-methylbutyryl-N4-6-aminohexanoyl-piperazine inhibits the reaction [PRSS1 protein results in increased activity of MPO protein] (PMID 30853428)

Effects on cell and tissue processes:
- 1-3-methylbutyryl-N4-6-aminohexanoyl-piperazine inhibits the reaction [Antigens, Dermatophagoides results in increased leukocyte migration involved in inflammatory response], in Lung (PMID 30853428)
- 1-3-methylbutyryl-N4-6-aminohexanoyl-piperazine inhibits the reaction [[IL17A protein results in increased susceptibility to Antigens, Dermatophagoides] promotes the reaction [IL17A protein results in increased leukocyte migration involved in inflammatory response]], in Lung (PMID 30853428)
- 1-3-methylbutyryl-N4-6-aminohexanoyl-piperazine inhibits the reaction [PRSS1 protein results in increased leukocyte migration involved in inflammatory response], in Lung (PMID 30853428)
